# TRAPPI-RAB1 signaling pathway
KEGG network element N01291, Homo sapiens
Type: Reference

Definition
TRAPPI -> RAB1

Steps
Step 1: TRAPPI (TRAPPC1+TRAPPC2+TRAPPC3+TRAPPC4+TRAPPC5+(TRAPPC6A, TRAPPC6B)) activates RAB1 (RAB1A, RAB1B).

Genes
TRAPPC1; trafficking protein particle complex 1 (GeneID 58485)
TRAPPC2; trafficking protein particle complex 2 (GeneID 6399)
TRAPPC3; trafficking protein particle complex 3 (GeneID 27095)
TRAPPC4; trafficking protein particle complex 4 (GeneID 51399)
TRAPPC5; trafficking protein particle complex 5 (GeneID 126003)
TRAPPC6A; trafficking protein particle complex 6A (GeneID 79090)
TRAPPC6B; trafficking protein particle complex 6B (GeneID 122553)
RAB1A; RAB1A, member RAS oncogene family (GeneID 5861)
RAB1B; RAB1B, member RAS oncogene family (GeneID 81876)

Network maps
Pathogenic Escherichia coli (nt06180)

References
Lipatova Z and Segev N. Ypt/Rab GTPases and their TRAPP GEFs at the Golgi. FEBS Lett 593:2488-2500 (2019) doi:10.1002/1873-3468.13574
Barrowman J et al. TRAPP complexes in membrane traffic: convergence through a common Rab. Nat Rev Mol Cell Biol 11:759-63 (2010) doi:10.1038/nrm2999
